Drug: Rosiglitazone maleate (JAN/USP)
KEGG drug D00596
Also called: Avandia (TN)

Properties:
  Formula: C18H19N3O3S. C4H4O4
  Exact mass: 473.1257
  Mol weight: 473.50

Efficacy:
  Antidiabetic, Peroxisome proliferator-activated receptor (PPAR) gamma agonist

Diseases:
  Type 2 diabetes mellitus

Targets:
  NR1C3 (PPARG)

Pathways of the targets:
  PPAR signaling pathway (hsa03320)
  AMPK signaling pathway (hsa04152)

Class:
  Antidiabetic agent
  DG01685  Insulin sensitizer
  DG01795  PPAR gamma agonist
  DG01683  Thiazolidinedione type PPAR agonist
  DG02044  Hypoglycemic agent
  DG01683  Thiazolidinedione type PPAR agonist

Classification:
  Anatomical Therapeutic Chemical (ATC) classification > A ALIMENTARY TRACT AND METABOLISM > A10 DRUGS USED IN DIABETES > A10B BLOOD GLUCOSE LOWERING DRUGS, EXCL. INSULINS > A10BG Thiazolidinediones > A10BG02 Rosiglitazone
  USP drug classification > Blood Glucose Regulators > Antidiabetic Agents > Thiazolidinedione > Rosiglitazone
  Drug groups > Antidiabetic agent > DG01685  Insulin sensitizer > DG01795  PPAR gamma agonist > DG01683  Thiazolidinedione type PPAR agonist > DG00116  Rosiglitazone
  Drug groups > Antidiabetic agent > DG02044  Hypoglycemic agent > DG01683  Thiazolidinedione type PPAR agonist > DG00116  Rosiglitazone
  Target-based classification of drugs > Nuclear receptors > Thyroid hormone like receptors > Peroxisome proliferator-activated receptor (PPAR) > NR1C3 (PPARG)
  New drug approvals in the USA [br08319.html] > New molecular entities and new therapeutic biological products
  New drug approvals in the USA, Europe and Japan [br08328.html] > Approval dates by FDA, EMA and PMDA

Comment:
  Thiazolidinedione derivative
  ATC code: A10BG02
  Chemical structure group: DG00116

Cross-references:
  CAS: 155141-29-0
  PubChem: 7847662
  LigandBox: D00596
